Relations of Homo sapiens GSTA4 in PhosphoSitePlus, through Pathway Commons

GSTA4 has its phosphorylation controlled by PRKACA [PMID 12646569]; PRKCA [PMID 12646569].